Cyclooxygenase and 5-lipoxygenase pathways with special reference to aspirin exacerbated respiratory disease
Prostaglandin E2 receptors in asthma and in chronic rhinosinusitis/nasal polyps with and without aspirin hypersensitivity. Liliana Machado-Carvalho, et al. Respir Res. 2014;15(1):100. PMC4243732, F1

Cyclooxygenase and 5-lipoxygenase pathways with special reference to aspirin exacerbated respiratory disease. Simplified pictogram of biosynthetic pathways of prostaglandin (PG) E2 and cysteinyl leukotrienes (CysLTs). Arachidonic acid (AA) is metabolized by the cyclooxygenase (COX) or 5-lipoxygenase (5-LO) pathways. COX enzymes generate PGH2 which through PGE2 synthase is converted into PGE2. PGE2 couples to four subtypes of G-protein-coupled membrane receptors denominated E-prostanoid (EP) receptors. The activation of EP2 and EP4 receptors generates cyclic adenosine monophosphate (cAMP). This mediator negatively regulates the 5-LO pathway by activating protein kinase A (PKA). AA is also metabolized by the 5-LO pathway to generate leukotriene (LT) A4. LTA4 is subsequently metabolized by LTC4 synthase, which conjugates reduced glutathione into LTC4. LTC4 is metabolized into LTD4, which is then metabolized into LTE4. LTC4, LTD4 and LTE4 are designated as CysLTs. CysLTs bind to CysLT1, CysLT2 and GPR17 receptors. In aspirin exacerbated respiratory disease (AERD) the inhibition of COX pathway accounts for a reduced production of cAMP since the production of PGE2 is diminished. This is a simplified pictogram where some pathways and compounds generated are not mentioned.

Text mining of the figure suggests these Homo sapiens genes: MT-CO1, LTA, GPR17
